RCOR1+REST
Organism: Homo sapiens
Identifier: complex of Q13127_Q9UKL0

Regulation collected from pathway and interaction resources:
SUB1 (Activated RNA polymerase II transcriptional coactivator p15) activates RCOR1+REST [SIGNOR; PMID 20080105]

Intercellular roles and location: intracellular